COX14 (SGD:S000004598)
GO-CAM causal activity model. Organism: Saccharomyces cerevisiae S288C.

Annotated activities:
- COX14 acts in negative regulation of mitochondrial translation [physical interaction: PMID 15306853]
- COX14 has no recorded molecular function [no data found: GO_REF:0000015]
- COX14 acts in mitochondrial respiratory chain complex IV assembly [mutant phenotype: PMID 7797555]
Other statements:
- COX14 (located in mitochondrial envelope) [direct assay: PMID 7797555]
- COX14 (located in mitochondrial inner membrane) [direct assay: PMID 15306853]
- COX14 (located in mitochondrial matrix) [direct assay: PMID 15306853]
- COX14 (located in mitochondrion) [high throughput direct assay: PMID 16823961]